UMP biosynthesis via de novo pathway in Streptococcus pyogenes serotype M3 (strain SSI-1)

Class: Pyrimidine metabolism

Member: Putative dihydroorotate dehydrogenase A (fumarate), gene pyrD (SPs0774), UniProt P0DD67, EC 1.3.98.1
  (S)-dihydroorotate + fumarate = orotate + succinate [RHEA:30059]
  Cofactors: FMN
  Location: Cytoplasm

Sub-pathway: (S)-dihydroorotate from bicarbonate
Step 1 of 3: Carbamoyl phosphate synthase small chain, gene carA (SPs1293), UniProt P0DA13, EC 6.3.5.5
  hydrogencarbonate + L-glutamine + 2 ATP + H2O = carbamoyl phosphate + L-glutamate + 2 ADP + phosphate + 2 H(+) [RHEA:18633]
  L-glutamine + H2O = L-glutamate + NH4(+) [RHEA:15889]
  Evidence for the pathway: by sequence model
Step 1 of 3: Carbamoyl phosphate synthase large chain, gene carB (SPs1292), UniProt P0DA15, EC 6.3.4.16, 6.3.5.5
  hydrogencarbonate + L-glutamine + 2 ATP + H2O = carbamoyl phosphate + L-glutamate + 2 ADP + phosphate + 2 H(+) [RHEA:18633]
  hydrogencarbonate + NH4(+) + 2 ATP = carbamoyl phosphate + 2 ADP + phosphate + 2 H(+) [RHEA:18029]
  Cofactors: Mg(2+), Mn(2+)
  Function: Large subunit of the glutamine-dependent carbamoyl phosphate synthetase (CPSase). CPSase catalyzes the formation of carbamoyl phosphate from the ammonia moiety of glutamine, carbonate, and phosphate donated by ATP, constituting the first step of 2 biosynthetic pathways, one leading to arginine and/or urea and the other to pyrimidine nucleotides. The large subunit (synthetase) binds the substrates ammonia (free or transferred from glutamine from the small subunit), hydrogencarbonate and ATP and carries out an ATP-coupled ligase reaction, activating hydrogencarbonate by forming carboxy phosphate which reacts with ammonia to form carbamoyl phosphate.
  Evidence for the pathway: by sequence model
Step 2 of 3: Aspartate carbamoyltransferase catalytic subunit, gene pyrB (SPs1294), UniProt P0DC85, EC 2.1.3.2
  carbamoyl phosphate + L-aspartate = N-carbamoyl-L-aspartate + phosphate + H(+) [RHEA:20013]
  Function: Catalyzes the condensation of carbamoyl phosphate and aspartate to form carbamoyl aspartate and inorganic phosphate, the committed step in the de novo pyrimidine nucleotide biosynthesis pathway.
  Evidence for the pathway: by sequence model
Step 3 of 3: Dihydroorotase, gene pyrC (SPs1231), UniProt P0DD65, EC 3.5.2.3
  (S)-dihydroorotate + H2O = N-carbamoyl-L-aspartate + H(+) [RHEA:24296]
  Cofactors: Zn(2+)
  Evidence for the pathway: by sequence model

Sub-pathway: UMP from orotate
Step 1 of 2: Orotate phosphoribosyltransferase, gene pyrE (SPs1236), UniProt P0DD69, EC 2.4.2.10
  orotidine 5'-phosphate + diphosphate = orotate + 5-phospho-alpha-D-ribose 1-diphosphate [RHEA:10380]
  Cofactors: Mg(2+)
  Evidence for the pathway: by sequence model
Step 2 of 2: Orotidine 5'-phosphate decarboxylase, gene pyrF (SPs1237), UniProt P0DC81, EC 4.1.1.23
  orotidine 5'-phosphate + H(+) = UMP + CO2 [RHEA:11596]
  Evidence for the pathway: by sequence model
